Curated chemical-gene interactions, Comparative Toxicogenomics Database
Organism: Mus musculus

Effects on cell and tissue processes:
- the compound results in increased positive regulation of retinoic acid receptor signaling pathway, in Embryo, Mammalian, Fibroblasts, Cell Line (PMID 26820057)

Compound: 2-(4-aminophenyl)quinoline (MeSH C508377)
